Possible Homo sapiens genes, matched automatically to the figure's text: PLK1, FOXM1, ATR, SMAD2, PDGFRB, RB1, CXCR4, ATF2, CXCR2, CXCR3, IL4

Caption: PID pathway-pathway relationships discovered in NMF features constructed from the TCGA pan-cancer gene expression dataset. a Pathways in this module are responsible for cell cycle progression. b Wnt signaling interactions with nuclear Beta-catenin signaling, FGF signaling, and BMP signaling have all been linked to cancer progression. c Here, we observe functional links between pathways responsible for angiogenesis and those responsible for cell proliferation. d The VEGF-VEGFR pathway interacts with the S1P3 pathway through Beta3 integrins. e This module contains many relationships related to immune system processes. The interaction cycle formed by T-Cell Receptor (TCR) signaling in naïve CD4+ T cells and IL-12/IL-4 mediated signaling events, outlined in yellow, is one well-known example. The cycle in blue is formed by the ATF2, NFAT, and AP1 pathways; pairwise co-occurrence of these three transcription factor networks may suggest that dysregulation of any one of these pathways can trigger variable oncogenic processes in the immune system. The list of PID pathway-pathway relationships visualized in the network is available as an Additional file for this paper.
Paper: PathCORE-T: identifying and visualizing globally co-occurring pathways in large transcriptomic compendia. Kathleen M. Chen, et al. BioData Min. 2018;11:14. PMC6029133, F6
Pathway figure: Cancer-related pathway-pathway relationships
